Relations of Homo sapiens PHOSPHO1 in HumanCyc, through Pathway Commons
These relations were computed from reaction records, so a cited paper may support only one of the underlying steps.

PHOSPHO1 catalyses a step that follows the step catalysed by ADPRM [PMID 15175005]; ENPP7 [PMID 15175005]; SGPL1 [PMID 11018465, 15175005, 18558101, 30090628, 30635364]; SMPD1 [PMID 15175005]; SMPD2 [PMID 15175005]; SMPD3 [PMID 15175005]; SMPD4 [PMID 15175005, 16517606].
PHOSPHO1 catalyses a step that precedes the step catalysed by CHAT [PMID 1339386, 10861222, 15175005]; CHDH [PMID 15175005, 23906661]; PTDSS2 [PMID 15175005, 19014349].
PHOSPHO1 controls consumption of O-phosphonatoethanaminium(1-) [PMID 15175005]; choline phosphate(1-) [PMID 15175005].
PHOSPHO1 controls production of choline [PMID 15175005]; ethanolaminium(1+) [PMID 15175005].